Phospholipid metabolism in Bacillus cereus (strain AH820)

Class: Lipid metabolism

Member: Phosphate acyltransferase, gene plsX (BCAH820_3867), UniProt B7JJU0, EC 2.3.1.274
  a fatty acyl-[ACP] + phosphate = an acyl phosphate + holo-[ACP] [RHEA:42292]
  Location: Cytoplasm
  Evidence for the pathway: by sequence model
